Relations of Homo sapiens GPIHBP1 in Comparative Toxicogenomics Database, through Pathway Commons

GPIHBP1 is affected by Resveratrol [PMID 23557933]; benzo[a]pyrene [PMID 27901495]; clothianidin [PMID 31626844]; copper(II) sulfate [PMID 19549813]; cyclosporin A [PMID 27989131]; nickel atom [PMID 24768652, 25583101]; valproic acid [PMID 29154799].